Pathway figure: String pathway to show the node of PD effects
Paper: Inhibition of MEK/ERK signalling pathway promotes erythroid differentiation and reduces HSCs engraftment in ex vivo expanded haematopoietic stem cells. Morteza Zarrabi, et al. J Cell Mol Med. 2018 Mar;22(3):1464-1474. PMC5824365, Figure 6
Candidate Homo sapiens genes, from OCR of the figure and alias matching: BCL2L11, EIF2AK3, CREBBP, KLF4, HDAC1, MDK, EP300, CCND1, HDAC2, MBD3, RELA, JUN, CXCR4, MTA1, IL10, MAPK1, HIF1A, SP1, MAPK3, CTNNB1, TPO, LMO2, CD34, MAFG, FOS, ESR2, TAL1, NR2C2, STAT4, MYB, KLK3

Caption: (A) String pathway to show the node of PD effects. (B, C) Visualization of protein–protein interaction using selected transcription factors in the present study and those which contribute in erythropoiesis. (D) Schematic illustration of PD effects on maintenance, differentiation and homing of HSCs.
